# NagR regulon

Organism: Streptococcus suis 05ZYH33
Source: RegPrecise 3
Regulator type: Transcription factor
Regulation mode: repressor
Size: 2 genes in 2 operons
Method: comparative genomics reconstruction; positions are relative to the first gene's start codon

Regulated operons:
Operon nagB
  Sites: AAATTGGTCTATACCATATA at -60 (score 6.5); AAAATGGTATAGACCAAAGA at -28 (score 5.3)
  nagB (SSU05_0634): Glucosamine-6-phosphate deaminase (EC 3.5.99.6)
Operon glmS
  Sites: AAATTAGACTAGACCAATTA at -135 (score 6); AAATTAGACTAGACCAATTT at -57 (score 5.9)
  glmS (SSU05_0549): Glucosamine--fructose-6-phosphate aminotransferase [isomerizing] (EC 2.6.1.16)

Biological process: N-acetylglucosamine utilization
Effector: N-acetylglucosamine-6-phosphate
Regulator family: GntR/Others
Regulator locus tag: SSU05_0874
Regulog: NagR - Streptococcaceae
